BZRAP1: innate immunity interactions
Curated in InnateDB. Organism: Homo sapiens.

BZRAP1 interacts with CACNA1A (physical association). affinity chromatography technology, PMID 21078624; pull down, epithelial cell, embryonic kidney cell line, PMID 21078624